Oxidative phosphorylation in Plasmodium falciparum

Class: Energy metabolism

Member: Cytochrome c oxidase subunit 1, gene MT-CO1, UniProt Q02766, EC 7.1.1.9
  4 Fe(II)-[cytochrome c] + O2 + 8 H(+)(in) => 4 Fe(III)-[cytochrome c] + 2 H2O + 4 H(+)(out) [RHEA:11436]
  Cofactors: heme, Cu cation
  Location: Mitochondrion inner membrane; Multi-pass membrane protein
  Function: Component of the cytochrome c oxidase, the last enzyme in the mitochondrial electron transport chain which drives oxidative phosphorylation. The respiratory chain contains 3 multisubunit complexes succinate dehydrogenase (complex II, CII), ubiquinol-cytochrome c oxidoreductase (cytochrome b-c1 complex, complex III, CIII) and cytochrome c oxidase (complex IV, CIV), that cooperate to transfer electrons derived from NADH and succinate to molecular oxygen, creating an electrochemical gradient over the inner membrane that drives transmembrane transport and the ATP synthase. Cytochrome c oxidase is the component of the respiratory chain that catalyzes the reduction of oxygen to water. Electrons originating from reduced cytochrome c in the intermembrane space (IMS) are transferred via the dinuclear copper A center (CU(A)) of subunit 2 and heme A of subunit 1 to the active site in subunit 1, a binuclear center (BNC) formed by heme A3 and copper B (CU(B)). The BNC reduces molecular oxygen to 2 water molecules using 4 electrons from cytochrome c in the IMS and 4 protons from the mitochondrial matrix.
  Evidence for the pathway: by similarity
